Regulated entity: Nucleosome
Type: complex
Organism: Homo sapiens
Identifier: SIGNOR-C371
Members: H4C1, Histone H2B, Histone H3, Histone H2A

Curated causal relations that act on it:
H4C1 (Histone H4) is a component of Nucleosome (complex).
  Evidence (PMID 21812398; in vitro): The elemental repeating unit of chromatin is the nucleosome core particle (NCP), which consists of 146 base pairs of DNA wrapped in 1.65 left-handed superhelical turns around the histone octamer. The histone octamer comprises two each of the core histones, H2A, H2B, H3 and H4, which form two H2A/H2B dimers and an H3/H4 tetramer, respectively, in the NCP.

Histone H2A (protein family: H2AC4, H2AZ1, H2AC11, H2AB1, H2AB2, H2AX, H2AC7, H2AC20, H2AC18, H2AZ2, H2AW, H2AC21, H2AC6, H2AC12, H2AC1, H2AC14, H2AJ) is a component of Nucleosome (complex).
  Evidence (PMID 21812398; in vitro): The elemental repeating unit of chromatin is the nucleosome core particle (NCP), which consists of 146 base pairs of DNA wrapped in 1.65 left-handed superhelical turns around the histone octamer. The histone octamer comprises two each of the core histones, H2A, H2B, H3 and H4, which form two H2A/H2B dimers and an H3/H4 tetramer, respectively, in the NCP.

Histone H2B (protein family: H2BE1, H2BC12, H2BC11, H2BW2, H2BC17, H2BC3, H2BS1, H2BC5, H2BC4, H2BC21, H2BC18, H2BC20P, H2BW1, H2BU1, H2BC9, H2BC1, H2BC15, H2BC14, H2BC13) is a component of Nucleosome (complex).
  Evidence (PMID 21812398; in vitro): The elemental repeating unit of chromatin is the nucleosome core particle (NCP), which consists of 146 base pairs of DNA wrapped in 1.65 left-handed superhelical turns around the histone octamer. The histone octamer comprises two each of the core histones, H2A, H2B, H3 and H4, which form two H2A/H2B dimers and an H3/H4 tetramer, respectively, in the NCP.

Histone H3 (protein family: H3Y1, H3Y2, H3C1, H3-3A, H3-4, H3-2, H3-5, H3C15) is a component of Nucleosome (complex).
  Evidence (PMID 21812398; in vitro): The elemental repeating unit of chromatin is the nucleosome core particle (NCP), which consists of 146 base pairs of DNA wrapped in 1.65 left-handed superhelical turns around the histone octamer. The histone octamer comprises two each of the core histones, H2A, H2B, H3 and H4, which form two H2A/H2B dimers and an H3/H4 tetramer, respectively, in the NCP.